Type: natural product

Targets:
1. dual specificity tyrosine phosphorylation regulated kinase 1A [DYRK1A] (inhibitor, inhibition; pIC50 7.5; human; PMID 19796173)
2. dual specificity tyrosine phosphorylation regulated kinase 1B [DYRK1B] (inhibitor, inhibition; pIC50 6.8; human; PMID 19796173)

Ligand: harmine